Candidate Homo sapiens genes, from OCR of the figure and alias matching: PGK1, E2F3, E2F6, APC, CTNNB1, RTKN2, ZIC1, DKK3, MIR626

Caption: circRNAs play a pivotal role in the initiation and progression of liver cancer by regulating the Wnt pathway through diverse mechanisms. rtcisE2F binds to E2F6/E2F3 mRNAs, enhancing stability and influencing interaction with m6A readers IGF2BP2 and YTHDF2. mcPGK1 facilitates PGK1 entry into mitochondria by promoting interaction with the TOM40 complex. This inhibition of oxidative phosphorylation fosters glycolysis, affecting Wnt/β-catenin activation and self-renewal of liver tumor-initiating cells (TICs). circ104348 governs HCC cell behavior through the miR-187-3p/RTKN2/Wnt/β-catenin axis. In HCC, circMTO1 acts as a miRNA sponge for miR-541-5p, curtailing malignant progression by modulating the miR-541-5p/ZIC1 axis. circ0004018 regulates miR-626 expression, thereby modulating DKK3 activity and subsequently suppressing the Wnt/β-catenin signaling pathway
Paper: Unraveling the crosstalk: circRNAs and the wnt signaling pathway in cancers of the digestive system. Yu Zhang, et al. Noncoding RNA Res. 2024 Sep;9(3). PMC10995981, F3
Pathway figure: circRNAs play a pivotal role in the initiation and progression of liver cancer by regulating the Wnt pathway through diverse mechanisms
